# C1x-C8x:*-*:C1x+C1y-C8x+C8y; C1x-C8x:*-*:C1x+C1y-C8x+C8y; C1x-C8x:*-*:C1y+C1y-C8y+C8y; C1y-C8y:*-*:C1x+C1x+C1y-C1x+C8x+C8y; C1y-C8y:*-*:C1x+C1x+C1y-C1x+C8x+C8y; C1y-C8y:*-*:C1x+C1x+C6a-C8x+C8x+C6a
KEGG reaction class RC01701 (atom-type changes at the reaction centre, the different atoms and the matched atoms)

[Substrate-product pairs]
- 5,6,7,8-Tetrahydro-2-naphthoic acid / Decahydro-2-naphthoic acid

[Reactions]
- 5,6,7,8-Tetrahydro-2-naphthoic acid <=> Decahydro-2-naphthoic acid (R06899)

[Pathways]
- Naphthalene degradation (rn00626)
- Microbial metabolism in diverse environments (rn01120)
